Weinstein_1995_NHE3 (CellML model, repository biosimulations/biosimulations-physiome)

Publication: PMID 7658195

Na/H antiporter ion transport kidney proximal tubule renal

Component concentrations
  values: Na_ext = 1 mM, Na_int = 0 mM, H_ext = 3.1623e-05 mM, H_int = 0.001 mM, NH4_ext = 0 mM, NH4_int = 0 mM
  d(Na_ext)/dtime = 100
Component fluxes
  plot = (-Na_ext) / (J_NHE3_Na / J_NHE3_Na_Max)